Target: KAT8
Organism: Homo sapiens
Identifier: Q9H7Z6
Protein name: Histone acetyltransferase KAT8

Regulation collected from pathway and interaction resources:
ATM (Serine-protein kinase ATM) activates KAT8 [Lit-BM-17, PhosphoSite, REACH, SIGNOR, Sparser; PMID 15923642, 24953651, 26387537, 26784169, 27038808, 28503659]
KAT8 (Histone acetyltransferase KAT8) acts on KAT8 [HINT, InnateDB, dbPTM, iPTMnet; PMID 21502975, 22547026, 22020126]
KMT2A (Histone-lysine N-methyltransferase 2A) activates KAT8 [HPRD, SIGNOR, SPIKE; PMID 15960975]
AR (Androgen receptor) regulates transcription of KAT8 [HTRIdb; PMID 20610535]
hsa-miR-149 targets the mRNA of KAT8 [miRTarBase; PMID 32973937]
Phosphorylation at Thr392 by ATM [PhosphoSite, REACH, SIGNOR, Sparser; PMID 24953651, 26387537, 26784169, 27038808, 28503659]
Binding partners, no direction known: MSL1 [HINT, Lit-BM-17; PMID 16227571, 21217699, 22547026, 33961781, 20479123, 26186194]

Intercellular roles and location: intracellular, receptor